# 2-oxoisovalerate dehydrogenase subunit alpha, mitochondrial (gene BCKDHA, UniProt P12694, HMDBP00300, locus 19q13.1-q13.2); also called BCKDE1A, BCKDH E1-alpha, Branched-chain alpha-keto acid dehydrogenase E1 component alpha chain

Organism: Homo sapiens
EC: 1.2.4.4
Location: Mitochondrion matrix
General function: Involved in oxidoreductase activity, acting on the aldehyde or oxo group of donors, disulfide as acceptor
Specific function: The branched-chain alpha-keto dehydrogenase complex catalyzes the overall conversion of alpha-keto acids to acyl-CoA and CO(2). It contains multiple copies of three enzymatic components: branched-chain alpha-keto acid decarboxylase (E1), lipoamide acyltransferase (E2) and lipoamide dehydrogenase (E3).
Domains: E1_dh (PF00676)

## Reactions
alpha-Ketoisovaleric acid + [dihydrolipoyllysine-residue (2-methylpropanoyl)transferase] lipoyllysine = [dihydrolipoyllysine-residue (2-methylpropanoyl)transferase] S-(2-methylpropanoyl)dihydrolipoyllysine + CO(2) (experimental data)
reaction R07599 (experimental data)
2-Methyl-1-hydroxypropyl-ThPP+Enzyme N6-(lipoyl)lysine = [Dihydrolipoyllysine-residue (2-methylpropanoyl)transferase] S-(2-methylpropanoyl)dihydrolipoyllysine + Thiamine pyrophosphate (experimental data; R07600)
reaction R07601 (experimental data)
3-Methyl-1-hydroxybutyl-ThPP+Enzyme N6-(lipoyl)lysine = [Dihydrolipoyllysine-residue (2-methylpropanoyl)transferase] S-(3-methylbutanoyl)dihydrolipoyllysine + Thiamine pyrophosphate (experimental data; R07602)
reaction R07603 (experimental data)
2-Methyl-1-hydroxybutyl-ThPP+Enzyme N6-(lipoyl)lysine = [Dihydrolipoyllysine-residue (2-methylpropanoyl)transferase] S-(2-methylbutanoyl)dihydrolipoyllysine + Thiamine pyrophosphate (experimental data; R07604)

## Pathways
2-Methyl-3-Hydroxybutryl CoA Dehydrogenase Deficiency (SMP00137); 3-Hydroxy-3-Methylglutaryl-CoA Lyase Deficiency (SMP00138); 3-hydroxyisobutyric acid dehydrogenase deficiency (SMP00521); 3-hydroxyisobutyric aciduria (SMP00522); 3-Methylcrotonyl Coa Carboxylase Deficiency Type I (SMP00237); 3-Methylglutaconic Aciduria Type I (SMP00139); 3-Methylglutaconic Aciduria Type III (SMP00140); 3-Methylglutaconic Aciduria Type IV (SMP00141); Beta-Ketothiolase Deficiency (SMP00173); Isobutyryl-coa dehydrogenase deficiency (SMP00523); Isovaleric acidemia (SMP00524); Isovaleric Aciduria (SMP00238); Malonic Aciduria (SMP00198); Malonyl-coa decarboxylase deficiency (SMP00502); Maple Syrup Urine Disease (SMP00199); Methylmalonate Semialdehyde Dehydrogenase Deficiency (SMP00384); Methylmalonic Aciduria (SMP00200); Methylmalonic Aciduria Due to Cobalamin-Related Disorders (SMP00201); Propanoate metabolism (map00640); Propionic Acidemia (SMP00236); Threonine and 2-Oxobutanoate Degradation (SMP00452); Valine, leucine and isoleucine degradation (map00280); Valine, leucine and isoleucine degradation (map00280)

## Associated metabolites
Ketoleucine; alpha-Ketoisovaleric acid; Lipoamide; Thiamine pyrophosphate; Potassium; 2-Ketobutyric acid; 3-Methyl-2-oxovaleric acid; Carbon dioxide; 3-Methyl-1-hydroxybutyl-ThPP; 2-Methyl-1-hydroxypropyl-ThPP; S-(3-Methylbutanoyl)-dihydrolipoamide-E; S-(2-Methylpropionyl)-dihydrolipoamide-E; S-(2-Methylbutanoyl)-dihydrolipoamide; Palmityl-CoA; Heptadecanoyl CoA; Stearoyl-CoA; Eicosanoyl-CoA; Acetyl-CoA; Propionyl-CoA; Butyryl-CoA; Pentanoyl-CoA; Heptanoyl-CoA; Octanoyl-CoA; Nonanoyl-CoA; Decanoyl-CoA (n-C10:0CoA); Undecanoyl-CoA; Lauroyl-CoA; Tetracosanoyl-CoA; Crotonoyl-CoA; Glutaconyl-CoA; trans-2-Hexenoyl-CoA; (2E)-Octenoyl-CoA; (2E)-Decenoyl-CoA; (2E)-Tetradecenoyl-CoA; 3Z-dodecenoyl-CoA; (2E)-Dodecenoyl-CoA; Isobutyryl-CoA; 2-Methylhexanoyl-CoA; Isovaleryl-CoA; Pristanoyl-CoA; 2-Methylbutyryl-CoA; Acrylyl-CoA; (2E)-Hexadecenoyl-CoA; trans-Octadec-2-enoyl-CoA; Hexanoyl-CoA; 2-Methyl-1-hydroxybutyl-ThPP; Hypothiocyanite

## Gene Ontology
Biological process: response to nutrient; branched-chain amino acid catabolic process; cellular nitrogen compound metabolic process; response to cAMP; response to glucocorticoid stimulus
Cellular component: mitochondrial alpha-ketoglutarate dehydrogenase complex
Function: oxidoreductase activity; oxidoreductase activity, acting on the aldehyde or oxo group of donors; oxidoreductase activity, acting on the aldehyde or oxo group of donors, disulfide as acceptor; catalytic activity
Molecular function: alpha-ketoacid dehydrogenase activity; carboxy-lyase activity; 3-methyl-2-oxobutanoate dehydrogenase (2-methylpropanoyl-transferring) activity; metal ion binding
Process: metabolic process

## References
PMID 15489334, PMID 19690332, PMID 17081983, PMID 18088087, PMID 18220336, PMID 17287340, PMID 18318008, PMID 7918575, PMID 8161368, PMID 1420356, PMID 2914958, PMID 2060625, PMID 1682165, PMID 3224821, PMID 10745006, PMID 8037208, PMID 2703538, PMID 2241958, PMID 1867199, PMID 1885764, PMID 7883996